One subsystem of iECNA114_1301, a genome-scale metabolic model of Escherichia coli NA114: 1 reaction and 1 gene.
The model file names no subsystems; reactions are grouped by the subsystem or pathway that their identifiers have in BiGG, VMH, KEGG or MetaCyc, so a group may be only a fragment of its pathway.

1. Glycerol-3-phosphate cytidylyltransferase, EC 2.7.7.39
   CTP + Glycerol 3-phosphate + H+ -> CDPglycerol C12H19N3O13P2 + Diphosphate  (cytosol)
   Genes: ECNA114_0224
   Rhea 13361, 13364; KEGG R00856; MetaNetX MNXR99872

Subsystem: Teichoic acid biosynthesis